Trace Elements
Homo sapiens, Comparative Toxicogenomics Database, MeSH D014131

Trace Elements results in increased expression of mRNA:
- MT1X, SOD1 (PMID 34083740)

Trace Elements results in decreased expression of mRNA:
- CYP1A1 (PMID 34083740)

Interactions in context:
- [[Industrial Waste results in increased abundance of Trace Elements] which results in increased abundance of Arsenic] which affects the expression of CYP1A1 mRNA (PMID 34083740)
- [[Industrial Waste results in increased abundance of Trace Elements] which results in increased abundance of Arsenic] which affects the expression of SOD1 mRNA (PMID 34083740)
- [[Industrial Waste results in increased abundance of Trace Elements] which results in increased abundance of Barium] which affects the expression of SOD1 mRNA (PMID 34083740)
- [[Industrial Waste results in increased abundance of Trace Elements] which results in increased abundance of Tin] which affects the expression of SOD1 mRNA (PMID 34083740)
- [[Industrial Waste results in increased abundance of Trace Elements] which results in increased abundance of Tungsten] which affects the expression of SOD1 mRNA (PMID 34083740)

Effects on cell and tissue processes:
- Trace Elements affects eosinophil homeostasis, in Eosinophils (PMID 34083740)
- [[Industrial Waste results in increased abundance of Trace Elements] which results in increased abundance of Molybdenum] which affects lymphocyte homeostasis, in Lymphocytes (PMID 34083740)
- [[Industrial Waste results in increased abundance of Trace Elements] which results in increased abundance of Zinc] which affects lymphocyte homeostasis, in Lymphocytes (PMID 34083740)
- Trace Elements affects monocyte homeostasis, in Monocytes (PMID 34083740)
- [[Industrial Waste results in increased abundance of Trace Elements] which results in increased abundance of Barium] which results in decreased platelet formation, in Blood Platelets (PMID 34083740)
- [[Industrial Waste results in increased abundance of Trace Elements] which results in increased abundance of Cobalt] which results in decreased platelet formation, in Blood Platelets (PMID 34083740)
- [[Industrial Waste results in increased abundance of Trace Elements] which results in increased abundance of Copper] which results in decreased platelet formation, in Blood Platelets (PMID 34083740)
- [[Industrial Waste results in increased abundance of Trace Elements] which results in increased abundance of Lead] which results in decreased platelet formation, in Blood Platelets (PMID 34083740)
- [[Industrial Waste results in increased abundance of Trace Elements] which results in increased abundance of Molybdenum] which results in decreased platelet formation, in Blood Platelets (PMID 34083740)
- [[Industrial Waste results in increased abundance of Trace Elements] which results in increased abundance of Tin] which results in decreased platelet formation, in Blood Platelets (PMID 34083740)
- [[Industrial Waste results in increased abundance of Trace Elements] which results in increased abundance of Tungsten] which results in decreased platelet formation, in Blood Platelets (PMID 34083740)
